Pathogenesis of vitiligo
Molecular Pathogenesis of Vitiligo: Emerging Roles of Epigenetic Regulation. Hye-Jin Ahn, et al. Biomol Ther (Seoul). 2026 Jul 1;34(4). PMC13324490, F1

Schematic illustration of pathogenesis of vitiligo. In vitiligo, melanocytes respond to external stress by releasing danger signals such as DAMPs and HSP70 and activate to the innate immune system. Subsequently, adaptive CD8⁺ T cells become activated and secrete IFN-γ. IFN-γ activates JAK–STAT pathway and promotes the secretion of CXCL9 and CXCL10 by keratinocytes and fibroblasts, enhancing the recruitment of autoreactive CD8⁺ T cells. Furthermore, melanocytes of vitiligo patients have increased basal expression of CXCR3 isoform B and activation of CXCR3B induce cell apoptosis. (DAMPs: damage-associated molecular patterns, HSP70: heat shock protein 70 , IFN-γ: interferon-γ , JAK–STAT: the Janus kinase–signal transducer and activator of transcription , CXCR3: C-X-C motif chemokine receptor 3 , CXCL9: C-X-C motif chemokine ligand 9 ,CXCL10: C-X-C motif chemokine ligand 9)

Possible Homo sapiens genes, matched automatically to the figure's text: CXCR3, CXCL9, CXCL10
